4-(Phosphonooxy)-L-threonine (cpd22119) in ModelSEED biochemistry

formula C4H8NO7P, charge -2, mass 215.0; SMILES [NH3+][C@H](C(=O)[O-])[C@H](O)COP(=O)([O-])[O-]; InChIKey FKHAKIJOKDGEII-GBXIJSLDSA-L

Synonyms: 4-(phosphonooxy)-threonine; 4-phospho-hydroxy-L-threonine; 4-phospho-hydroxy-threonine; 4-phosphonooxy-L-threonine; 4-phosphooxy-L-threonine; O-phospho-4-hydroxy-L-threonine; L-threo-3-hydroxy-homoserine phosphate; phospho-hydroxy-threonine

MetaCyc 4-PHOSPHONOOXY-THREONINE; BiGG phthr

Formed in:
- L-Glutamate + 2-Oxo-3-hydroxy-4-phosphobutanoate <=> 2-Oxoglutarate + 4-(Phosphonooxy)-L-threonine (rxn20631, EC 2.6.1.52)
- ATP + 4-Hydroxy-L-threonine <=> ADP + H+ + 4-(Phosphonooxy)-L-threonine (rxn26436, EC 2.7.1.-)
Consumed in:
- NAD + 4-(Phosphonooxy)-L-threonine <=> NADH + H+ + 2-Amino-3-oxo-4-phosphonooxybutyrate (rxn16876, EC 1.1.1.262)
- NAD + 4-(Phosphonooxy)-L-threonine <=> NADH + CO2 + 3-Amino-2-oxopropyl phosphate (rxn23444, EC 1.1.1.262)
- H2O + 4-(Phosphonooxy)-L-threonine => Phosphate + 4-Hydroxy-L-threonine (rxn45473)